SMPD3, sphingomyelin phosphodiesterase 3, neutral membrane (neutral sphingomyelinase II) (Macaca mulatta)

Lipid-related gene in the LIPID MAPS Proteome Database (LMP014866). Gene ID 703384.

Alternate names: sphingomyelin phosphodiesterase 3, neutral membrane (neutral sphingomyelinase II);
Map Location: chromosome:20